Regulation of cranial NC cell migration through the regulation of adhesion properties by Ric-8A and GA13 signalling
The Ric-8A/Gα13/FAK signalling cascade controls focal adhesion formation during neural crest cell migration in Xenopus. Gabriela Toro-Tapia, et al. Development. 2018 Nov 15;145(22):dev164269. PMC6262797, F8

Regulation of cranial NC cell migration through the regulation of adhesion properties by Ric-8A and Gα13 signalling. Ric-8A/Gα13 regulates focal adhesion proteins, stabilizing the protrusions at the leading edge during migration. The scheme shows a representation of the Ric-8A/Gα13 pathway during cranial NC migration. First, Gα13 is activated by a G-protein-coupled receptor bound to its ligand. Once the signalling is activated, the Ric-8A GEF activity maintains the monomeric Gα protein in an active state and dissociated from the Gβγ dimer, thereby amplifying the signal. In addition, Ric-8A coordinates Gα13 translocation at the leading edge of the cell, where Gα13 interacts with the focal adhesion complex, and regulates focal adhesion formation and/or turnover through FAK and Src as part of a protein complex with integrin (see Discussion).

Possible Homo sapiens genes, matched automatically to the figure's text: PTK2, NMUR1, SRC
